L-phenylalanine degradation in Bradyrhizobium diazoefficiens (strain JCM 10833 / BCRC 13528 / IAM 13628 / NBRC 14792 / USDA 110)

Class: Amino-acid degradation

Sub-pathway: acetoacetate and fumarate from L-phenylalanine
Step 4 of 6: Homogentisate 1,2-dioxygenase, gene hmgA (bll0343), UniProt Q89XH1, EC 1.13.11.5
  homogentisate + O2 = 4-maleylacetoacetate + H(+) [RHEA:15449]
  Cofactors: Fe cation
  Evidence for the pathway: by sequence model
